Protein: Kcnd2 (potassium voltage-gated channel subfamily D member 2)
Species: Rattus norvegicus
Database: PhosphoSitePlus regulatory sites
Protein type: Channel, potassium; Membrane protein, integral; Membrane protein, multi-pass
UniProt: Q63881

Modified sites with a known effect (7):
- K437 sumoylation: LARIRAAkSGSANAY | function: intracellular localization | note: increase in Kv4.2 surface expression | PMID 31213982
- S438 phosphorylation: ARIRAAKsGSANAYM | function: protein stabilization | process: neural plasticity | PMID 15071113; 35625355
- S447 phosphorylation: SANAYMQsKRNGLLS | function: intracellular localization; phosphorylation | note: increases phosphorylation at T602 and T607 by ERK | PMID 18795890
- S459 phosphorylation: LLSNQLQsSEDEPAF | function: protein stabilization | PMID 15071113
- S537 phosphorylation: CSRRHKKsFRIPNAN | domain DUF3399 | function: intracellular localization; phosphorylation | note: increases phosphorylation at T602 and T607 by ERK | PMID 18795890
- S552 phosphorylation: VSGSHRGsVQELSTI | function: intracellular localization | note: important for Kv4.2 internalization in hippocampal neurons; S552 phosphorylation occurs in response to plasma membrane localization. | PMID 12829703; 18650329
- T607 phosphorylation: IPTPPVTtPEGDDRP | process: neural plasticity | PMID 35625355
